Relations of Saccharomyces cerevisiae S-substitued glutathione in KEGG, through Pathway Commons
These relations were computed from reaction records, so a cited paper may support only one of the underlying steps.

S-substitued glutathione is produced from glutathione; organic halide.
S-substitued glutathione is used to produce L-glutamic acid; R-S-Alanylglycine.